# gpr

Organism: Bacillus subtilis 168
Source: DBTBS 4.1

Genes
Genes Synonyms Direction Genome position Function COG ID
gpr
- 2634505..2635611

gpr-BAC gpr-BAC  

Operon evidence: ND
Reference: Sussman MD & Setlow P (1991), Frandsen N & Stragier P (1995), Genbank D17650

Promoters

Binding factor Regulation Location Absolute position Binding seq.(cis-element) Experimental evidence
RsfA Positive ND ND ND Juan Wu L, et al. (2000): RG DB
SigF Promoter -39:+3 2635633..2635674 TTTAGCATGATTTATTCAGCAAATGGCAACAATATAGGTACT Sussman MD & Setlow P (1991): RG PE DB, in-vitro transcription
SigG Promoter -39:+3 2635633..2635674 TTTAGCATGATTTATTCAGCAAATGGCAACAATATAGGTACT Sussman MD & Setlow P (1991): RG PE DB OV, in-vitro transcription
SpoVT Negative ND ND ND Bagyan I, et al. (1996): DB

Terminator

No Data
